A drug

Properties
* Type: Peptide
* Sequence: APPRLICDSR VLERYLLEAK EAENITTGCA EHCSLNENIT VPDTKVNFYA WKRMEVGQQA VEVWQGLALL SEAVLRGQAL LVNSSQPWEP LQLHVDKAVS GLRSLTTLLR ALGAQKEAIS PPDAASAAPL RTITADTFRK LFRVYSNFLR GKLKLYTGEA CRTGDRRNTG RGGEEKKKEK EKEEQEERET KTPECPSHTQ PLGVFLFPPK PKDTLMISRT PEVTCVVVDV SQEDPEVQFN WYVDGVEVHN AKTKPREEQF NSTYRVVSVL TVLHQDWLNG KEYKCKVSNK GLPSSIEKTI SKAKGQPREP QVYTLPPSQE EMTKNQVSLT CLVKGFYPSD IAVEWESNGQ PENNYKTTPP VLDSDGSFFL YSRLTVDKSR WQEGNVFSCS VMHEALHNHY TQKSLSLSLG K

Efficacy
* Anti-anemic, Erythropoietin receptor agonist

Targets
* EPOR

Pathways of the targets
* Cytokine-cytokine receptor interaction (hsa04060)
* JAK-STAT signaling pathway (hsa04630)
* Hematopoietic cell lineage (hsa04640)

This drug is Efepoetin alfa (INN).
KEGG drug D13016

Classification
* Anatomical Therapeutic Chemical (ATC) classification > B BLOOD AND BLOOD FORMING ORGANS > B03 ANTIANEMIC PREPARATIONS > B03X OTHER ANTIANEMIC PREPARATIONS > B03XA Other antianemic preparations > B03XA10 Efepoetin alfa
* Target-based classification of drugs > Signaling molecules and receptors > Cytokine receptors > CSF and other factor receptors > EPOR

Comment
* ATC code: B03XA10

Cross-references
* CAS: 1905452-78-9
* PubChem: 505028113
